MNXR155704: reaction in the MetaNetX namespace

Reaction: (S)-Hydroxydecanoyl-CoA = (2E)-dec-2-enoyl-coa + H2O
Not balanced or not checked.
Compounds:
- (S)-Hydroxydecanoyl-CoA (MNXM1092753; biggM:d3eccoa)
- (2E)-dec-2-enoyl-coa (MNXM1092830; biggM:dec22encoa)
- H2O (WATER; mnx:WATER), H2O, charge 0, SMILES [H]O[H]

The same reaction in each source database:
- BiGG DEC22H: (S)-Hydroxydecanoyl-CoA = H2O H2O + (2E)-dec-2-enoyl-coa
